Organism: Staphylococcus aureus (strain MW2)

Member: Probable quinol oxidase subunit 1, gene qoxB (MW0943), UniProt Q7A182, EC 1.10.3.-
  2 a quinol + O2 = 2 a quinone + 2 H2O [RHEA:55376]
  Cofactors: Cu cation, ferriheme a
  Location: Cell membrane; Multi-pass membrane protein

Pathway: oxidative phosphorylation (energy metabolism) in Staphylococcus aureus (strain MW2).
